DPP8 (Homo sapiens): relations recorded in Comparative Toxicogenomics Database
This database curates links between chemicals and genes. Its gene-to-gene pairs are inferred by rule, often only because both genes are linked to the same chemical, so the cited papers may not show a direct effect.

DPP8 has its state changed by AQP7 [PMID 11972053, 32406909]; AQP9 [PMID 11972053, 19341753, 32406909]; AS3MT [PMID 28537708, 32406909]; CTSL [PMID 23968587, 32406909]; GSTO1 [PMID 16930657, 32406909]; PNP [PMID 12928150, 19248796, 32406909]; SLCO1B1 [PMID 16479312, 32406909].
DPP8 is affected by Aflatoxin B2 alpha [PMID 30157460]; Arsenic [PMID 25304211]; CGP 52608 [PMID 28238834]; Lactic Acid [PMID 30851411]; Resveratrol [PMID 23557933]; Zinc deficiency [PMID 18593933]; acrolein [PMID 32699268]; aflatoxin B1 [PMID 30157460]; alpha-pinene [PMID 32699268]; arsenite(3-) [PMID 32406909]; benzo[a]pyrene [PMID 30157460]; benzo[a]pyrene diol epoxide I [PMID 19150397]; benzo[e]pyrene [PMID 30157460]; copper(II) sulfate [PMID 19549813]; cyclosporin A [PMID 25562108]; formaldehyde [PMID 23649840]; ivermectin [PMID 32959892]; methapyrilene [PMID 30157460]; methyl methanesulfonate [PMID 23649840]; methylmercury chloride [PMID 28001369]; ozone [PMID 32699268]; valproic acid [PMID 23179753, 25979313]; vildagliptin [PMID 17287297]; volatile organic compound [PMID 32699268].
DPP8 is in a complex with G3BP1; RORA.